SUGT1: innate immunity interactions
Curated in InnateDB. Organism: Homo sapiens.

Complex of 3 interactors (physical association). anti tag coimmunoprecipitation, kidney cell line, PMID 17435760
Complex of 3 interactors (physical association). pull down, PMID 18818696
HSPA4 physically interacts with SUGT1 (physical interaction). anti tag coimmunoprecipitation, squamous epithelial cell, laryngeal cancer cell, PMID 17466273; affinity chromatography technology, squamous epithelial cell, laryngeal cancer cell, PMID 17466273; solid phase assay, PMID 17466273; pull down, PMID 17466273
NOD1 physically interacts with SUGT1 (physical interaction). anti tag coimmunoprecipitation, epithelial cell, breast adenocarcinoma cell line, PMID 17420470; anti tag coimmunoprecipitation, kidney cell line, PMID 17435760
NOD2 physically interacts with SUGT1 (physical interaction). anti tag coimmunoprecipitation, kidney cell line, PMID 17420470; anti tag coimmunoprecipitation, kidney cell line, PMID 17435760
SUGT1 interacts with SKP1 (physical association). pull down, PMID 18818696; isothermal titration calorimetry, PMID 18818696; affinity chromatography technology, PMID 16501598
SUGT1 physically interacts with HSF1 (physical interaction). electrophoretic mobility supershift assay, squamous epithelial cell, laryngeal cancer cell, PMID 18358234
SUGT1 physically interacts with HSP90AA1 (physical interaction). anti tag coimmunoprecipitation, squamous epithelial cell, laryngeal cancer cell, PMID 17466273; affinity chromatography technology, squamous epithelial cell, laryngeal cancer cell, PMID 17466273; solid phase assay, PMID 17466273; coimmunoprecipitation, epithelial cell, cervical cancer cell line, PMID 16501598; pull down, PMID 17466273; pull down, PMID 18818696; pull down, PMID 14761955; pull down, PMID 22869522
SUGT1 physically interacts with HSP90B1 (physical interaction). solid phase assay, PMID 17466273; coimmunoprecipitation, epithelial cell, cervical cancer cell line, PMID 16501598
SUGT1 physically interacts with ITGB1BP2 (physical interaction). anti tag coimmunoprecipitation, fibroblast, kidney cell line, PMID 18474241
SUGT1 physically interacts with NLRC4 (physical interaction). anti tag coimmunoprecipitation, kidney cell line, PMID 17435760
SUGT1 physically interacts with NLRP12 (physical interaction). anti tag coimmunoprecipitation, kidney cell line, PMID 17435760
SUGT1 physically interacts with NLRP2 (physical interaction). anti tag coimmunoprecipitation, kidney cell line, PMID 17420470; anti tag coimmunoprecipitation, kidney cell line, PMID 17435760
SUGT1 physically interacts with NLRP3 (physical interaction). anti tag coimmunoprecipitation, kidney cell line, PMID 17435760; two hybrid, PMID 17435760
SUGT1 physically interacts with NLRP4 (physical interaction). anti tag coimmunoprecipitation, kidney cell line, PMID 17420470; anti tag coimmunoprecipitation, kidney cell line, PMID 17435760
SUGT1 physically interacts with SKP1 (physical interaction). coimmunoprecipitation, epithelial cell, cervical cancer cell line, PMID 16501598